Phosphonate and phosphinate metabolism; rn01120 Microbial metabolism in diverse environments in Acinetobacter baumannii ATCC 19606 = CIP 70.34 = JCM 6841
Subsystem of Curated model of A. baumannii ATCC 19606 (BioModels MODEL2406250008), a genome-scale metabolic model of Acinetobacter baumannii ATCC 19606 = CIP 70.34 = JCM 6841. It holds 1 reaction and 1 gene.

1. Phosphonoacetate phosphonohydrolase (R00318), EC 3.11.1.2
   H2O + Phosphonoacetate → Orthophosphate + Acetate  (cytoplasm)
   Genes: PROKKA_01676